EC 1.14.14.153: indole-2-monooxygenase

Other names: CYP71C4
Class: Oxidoreductases (EC 1.-.-.-) > Acting on paired donors, with incorporation or reduction of molecular oxygen. The oxygen incorporated need not be derived from O2 (EC 1.14.-.-) > With reduced flavin or flavoprotein as one donor, and incorporation of one atom of oxygen (EC 1.14.14.-)
Reaction catalysed:
- indole + reduced [NADPH--hemoprotein reductase] + O2 = indolin-2-one + oxidized [NADPH--hemoprotein reductase] + H2O + H(+)
Rhea reactions: indole + reduced [NADPH--hemoprotein reductase] + O2 = indolin-2-one + oxidized [NADPH--hemoprotein reductase] + H2O + H(+) (RHEA:31899)
Comments:
- A cytochrome P450 (heme-thiolate) protein.
- The enzyme is involved in the biosynthesis of protective and allelophatic benzoxazinoids in some plants, most commonly from the family of Poaceae (grasses).
- Formerly EC 1.14.13.137.
Cofactors recorded on its proteins: heme (1)
Pathways recorded on its proteins:
- Secondary metabolite biosynthesis; 2,4-dihydroxy-1,4-benzoxazin-3-one biosynthesis; 2,4-dihydroxy-1,4-benzoxazin-3-one from indoleglycerol phosphate (1)

Swiss-Prot proteins (1 in 1 organisms):
- Zea mays (Maize): CYP71C4 (Q43257)
